disprocynium 24
organism not stated, Comparative Toxicogenomics Database, MeSH C103851

Interactions in context:
- disprocynium 24 inhibits the reaction [SLC22A2 protein results in increased transport of Dopamine] (PMID 9812985)
